Oncogenic signaling networks by Kaposi’s sarcoma-associated herpesvirus
Modulation of oncogenic signaling networks by Kaposi’s sarcoma-associated herpesvirus. Jason P. Wong, et al. Biol Chem. ;398(8):911-918. PMC5876722, F1

KSHV activates the PI3K and ERK1/2 pathways during infection, which are heavily reliant on kinases (drawn as circles) to propagate the signaling cascade. Multiple viral proteins (colored in purple) activate the PI3K/Akt/mTOR pathway (in blue) to promote protein translation by activating subunits of the translation initiation complex. The ERK1/2 pathway (in red) is similarly activated by viral proteins to promote protein translation through RSK. Some cross-talk (shown in green) occurs between both pathways. Activation of ERK1/2 also leads to the transcription of genes regulated by AP-1. Genes under the control of AP-1 include cytokines, which after being transcribed and translated are secreted out of the cell.

Candidate Homo sapiens genes, from OCR of the figure and alias matching: PLCG1, TSC2, TSC1, SYK, EIF4E, EIF4B
